EC 1.3.99.5: 3-oxo-5alpha-steroid 4-dehydrogenase (acceptor) (BRENDA) (part 6 of 6)
Reaction: a 3-oxo-5alpha-steroid + acceptor = a 3-oxo-DELTA4-steroid + reduced acceptor
IC50 in Rattus norvegicus: 0.0000235 mM for (16alpha,17beta)-17-hydroxy-16-methylandrost-4-en-3-one (pH not specified in the publication, temperature not specified in the publication) [Aggarwal 2010a]; 0.000033 mM for (4aR,6aS,7S,11aR)-N-(diphenylmethyl)-1,4a,6a-trimethyl-2,5-dioxohexadecahydro-1H-indeno[5,4-f]quinoline-7-carboxamide (pH not specified in the publication, temperature not specified in the publication) [Aggarwal 2010a]; 0.000036 mM for (4aR,6aS,11aR)-N-(2-cyanopropan-2-yl)-1,4a,6a,10-tetramethyl-2-oxo-2,4a,4b,5,6,6a,7,8,9,9a,9b,10,11,11a-tetradecahydro-1H-indeno[5,4-f]quinoline-7-carboxamide (pH not specified in the publication, temperature not specified in the publication) [Aggarwal 2010a]; 0.0000379 mM for 4-[2-(6-[[bis(4-fluorophenyl)methyl]carbamoyl]-1-benzofuran-2-yl)phenoxy]butanoic acid (pH not specified in the publication, temperature not specified in the publication) [Aggarwal 2010a]; 0.000039 mM for (4aR,6aS,7S,11aR)-N-(diphenylmethyl)-4a,6a-dimethyl-2,5-dioxohexadecahydro-1H-indeno[5,4-f]quinoline-7-carboxamide (pH not specified in the publication, temperature not specified in the publication) [Aggarwal 2010a]; 0.000045 mM for 4-cyanoprogesterone (pH not specified in the publication, temperature not specified in the publication) [Aggarwal 2010a]; 0.000046 mM for 3-chloro-4-([1-(4-phenoxybenzyl)indolin-5-yl]oxy)benzoic acid (pH not specified in the publication, temperature not specified in the publication) [Aggarwal 2010a]; 0.00005 mM for (4aR,5S,6aS,11aR)-N-(diphenylmethyl)-5-hydroxy-4a,6a,10-trimethyl-2-oxo-2,4a,4b,5,6,6a,7,8,9,9a,9b,10,11,11a-tetradecahydro-1H-indeno[5,4-f]quinoline-7-carboxamide (pH not specified in the publication, temperature not specified in the publication) [Aggarwal 2010a]; 0.000053 mM for (4aR,6aS,7S,11aR)-1,4a,6a-trimethyl-N-(3-methylbutanoyl)-2-oxo-N-(propan-2-yl)hexadecahydro-1H-indeno[5,4-f]quinoline-7-carboxamide (pH not specified in the publication, temperature not specified in the publication) [Aggarwal 2010a]; 0.00006 mM for N-[1,1,1-trifluoro-2-oxobut-3-yl]-3-oxo-4-aza-5-androst-1-ene-17-carboxamide (pH not specified in the publication, temperature not specified in the publication) [Aggarwal 2010a]; 0.00006 mM for 4-[[1-(dicyclohexylacetyl)piperidin-4-ylidene]methyl]benzoic acid (pH not specified in the publication, temperature not specified in the publication) [Aggarwal 2010a]; 0.000073 mM for 3-chloro-4-[(1-(4-phenoxybenzoyl)-1H-indol-5-yl]oxy)benzoic acid (pH not specified in the publication, temperature not specified in the publication) [Aggarwal 2010a]
IC50 in Rattus norvegicus: 0.000074 mM for (4aR,6aS,7S,11aR)-N-(diphenylmethyl)-4a,6a-dimethyl-2,5-dioxo-2,4a,4b,5,6,6a,7,8,9,9a,9b,10,11,11a-tetradecahydro-1H-indeno[5,4-f]quinoline-7-carboxamide (pH not specified in the publication, temperature not specified in the publication) [Aggarwal 2010a]; 0.000074 mM for (4aR,5S,6aS,11aR)-N-(diphenylmethyl)-5-hydroxy-1,4a,6a,10-tetramethyl-2-oxo-2,4a,4b,5,6,6a,7,8,9,9a,9b,10,11,11a-tetradecahydro-1H-indeno[5,4-f]quinoline-7-carboxamide (pH not specified in the publication, temperature not specified in the publication) [Aggarwal 2010a]; 0.00008 mM for 4-[[1-(dicyclohexylacetyl)piperidin-4-ylidene]methyl]benzoic acid (pH not specified in the publication, temperature not specified in the publication) [Aggarwal 2010a]; 0.000083 mM for (4aR,6aS,7S,11aR)-N-cyclohexyl-N-(cyclohexylacetyl)-1,4a,6a-trimethyl-2-oxohexadecahydro-1H-indeno[5,4-f]quinoline-7-carboxamide (pH not specified in the publication, temperature not specified in the publication) [Aggarwal 2010a]; 0.000227 mM for (4aR,6aS,7S,11aR)-4a,6a-dimethyl-N-(3-methylbutanoyl)-2-oxo-N-(propan-2-yl)hexadecahydro-1H-indeno[5,4-f]quinoline-7-carboxamide (pH not specified in the publication, temperature not specified in the publication) [Aggarwal 2010a]; 0.00029 mM for 4-[[1-(2-propylpentanoyl)piperidin-4-ylidene]methyl]benzoic acid (pH not specified in the publication, temperature not specified in the publication) [Aggarwal 2010a]; 0.00037 mM for 4-[[1-(diphenylacetyl)piperidin-4-ylidene]methyl]benzoic acid (pH not specified in the publication, temperature not specified in the publication) [Aggarwal 2010a]; 0.00054 mM for 4-[[1-(biphenyl-4-ylcarbamoyl)piperidin-4-ylidene]methyl]benzoic acid (pH not specified in the publication, temperature not specified in the publication) [Aggarwal 2010a]; 0.00069 mM for 4-[[1-(biphenyl-4-ylcarbamoyl)piperidin-4-ylidene]methyl]benzoic acid (pH not specified in the publication, temperature not specified in the publication) [Aggarwal 2010a]; 0.001554 mM for (4aR,6aS,7S,11aR)-4a,6a-dimethyl-N-(3-methylbutanoyl)-2-oxo-N-(propan-2-yl)-2,4a,4b,5,6,6a,7,8,9,9a,9b,10,11,11a-tetradecahydro-1H-indeno[5,4-f]quinoline-7-carboxamide (pH not specified in the publication, temperature not specified in the publication) [Aggarwal 2010a]; 0.001611 mM for (4aR,6aS,7S,11aR)-1,4a,6a-trimethyl-N-(3-methylbutanoyl)-2-oxo-N-(propan-2-yl)-2,4a,4b,5,6,6a,7,8,9,9a,9b,10,11,11a-tetradecahydro-1H-indeno[5,4-f]quinoline-7-carboxamide (pH not specified in the publication, temperature not specified in the publication) [Aggarwal 2010a]
IC50 in Rattus norvegicus: 0.00344 mM for 4-[[1-(diphenylacetyl)piperidin-4-ylidene]methyl]benzoic acid (pH not specified in the publication, temperature not specified in the publication) [Aggarwal 2010a]
Specific activity in Rattus norvegicus: method development for exact quantitative detection of mRNA levels of isozymes by RT-PCR and capillary electrophoresis, overview [Torres 2004b]
Localisation in Rattus norvegicus: membrane [Farkash 1988, Aggarwal 2010a]; microsome [Li 2009]
Source tissue in Rattus norvegicus: liver (activity in female liver is about 4times higher than in male liver) [Farkash 1988]; prostate gland (very low activity) [Farkash 1988]; brain [Torres 2004a]; liver (from female intact and ovariectomized rats, predominantly isozyme 5alpha-R1) [Torres 2004a]; prostate (predominantly isozyme 5alpha-R2) [Torres 2004a]; skin (predominantly isozyme 5alpha-R1) [Torres 2004a]; brain (adult, isozymes 5alpha-R1 and 5alpha-R2) [Torres 2003]; cerebral cortex (prefrontal, expression of isozymes 5alpha-R1 and 5alpha-R2) [Torres 2003]; prostate (ventral prostate tissue) [Torres 2004b]; prostate gland (ventral prostate) [Salem 2006]; epididymis [Robaire 2006]; liver [Szécsi 2010, Li 2009]; prostate gland [Tóth 1996]; prostate [Aggarwal 2010a]; prostate cancer cell [Kim 2014]
Cloning in Rattus norvegicus: Xenopus oocytes are able to synthesize the enzyme, directly by microinjected poly(A)+ RNA prepared from female and male rat liver [Farkash 1988]; quantitative expression analysis of isozymes 5alpha-R1 and 5alpha-R2 in brain [Torres 2003]; phylogenetic analysis of SRD5alpha, overview. SRD5alpha subfamilies include, not only the well-known SRD5alpha type 1, type 2 and type 3, but also the synaptic glycoprotein (GPSN2)/trans-2,3-enoly-CoA reductase group [Langlois 2010]
Names used in Rattus norvegicus: 5alpha-R1 [Torres 2004a]; steroid 5alpha-reductase type 1 [Torres 2004a]; 5alpha-R [Torres 2003, Torres 2004b, Tóth 1996]; steroid 5alpha-reductase [Torres 2003, Torres 2004b]; 5alpha-reductase type 1 [Szécsi 2010]; r5alphaR1 [Szécsi 2010]; SRD5alpha [Langlois 2010]; steroid-5alpha-reductase [Langlois 2010]; 3-oxo-steroid-4-ene dehydrogenase [Aggarwal 2010a]; 5alpha-reductase [Aggarwal 2010a]; 5-alpha reductase II [Kim 2014]

Protein in Comamonas testosteroni: studied in [Levy 1959]; formerly Pseudomonas testosteroni [Florin 1996]
Natural substrates and products in Comamonas testosteroni: testosterone + reduced acceptor -> 5alpha-dihydrotestosterone + acceptor (key enzyme in the degradation of steroids having an A:B ring fusion in a trans configuration) [Florin 1996]
Substrates and products in Comamonas testosteroni: 1-androstene-3,17-dione + phenazine methosulfate => 1,4-androstadiene-3,17-dione + reduced phenazine methosulfate [Levy 1959]; 1-estrene-3,17-dione + phenazine methosulfate => 1,4-estradiene-3,17-dione + reduced phenazine methosulfate [Levy 1959]; 1-androstene-3,17-dione + phenazine methosulfate => 1,4-androstadiene-3,17-dione + reduced phenazine methosulfate (acceptor: N,N,N,N-tetramethyl-1,4-phenylenediamine, menadione, phenazine methosulfate, cytochrome c) [Florin 1996]; 5alpha-1-androsten-3,17-dione + acceptor => ? + reduced acceptor (acceptor: N,N,N,N-tetramethyl-1,4-phenylenediamine, menadione, phenazine methosulfate, cytochrome c) [Florin 1996]; 5alpha-androstane-3,17-dione + N,N,N',N'-tetramethyl-1,4-phenylendiamine <=> androst-4-ene-3,17-dione + reduced N,N,N',N'-tetramethyl-1,4-phenylendiamine [Florin 1996]
Inhibitors (-) in Comamonas testosteroni: 1,10-phenanthroline (1 mM, 29% inhibition) [Levy 1959]; 1,4-androstadiene-3,17-dione [Levy 1959]; 2,2'-dipyridyl (1 mM, 22% inhibition) [Levy 1959]; 8-hydroxyquinoline (1 mM, 10% inhibition) [Levy 1959]; CuSO4 (1 mM, 95% inhibition) [Levy 1959]; EDTA (1 mM, 23% inhibition) [Levy 1959]; estrone [Levy 1959]; HgCl2 (1 mM, complete inhibition) [Levy 1959]; iodoacetamide (1 mM, 11% inhibition) [Levy 1959]; iodoacetate (1 mM, 8% inhibition) [Levy 1959]; KCN (1 mM, 24% inhibition) [Levy 1959]; MnSO4 (1 mM, 42% inhibition) [Levy 1959]; NaN3 (1 mM, 26% inhibition) [Levy 1959]; o-Iodosobenzoate (1 mM, complete inhibition) [Levy 1959]; p-chloromercuribenzoate (1 mM, 43% inhibition) [Levy 1959]; ZnSO4 (1 mM, 53% inhibition) [Levy 1959]
KM in Comamonas testosteroni: 0.0066 mM for 1-Androstene-3,17-dione (reaction with N,N,N,N-tetramethyl-1,4-phenylenediamine) [Florin 1996]; 0.0161 mM for 5alpha-androstane-3,17-dione (reaction with N,N,N,N-tetramethyl-1,4-phenylenediamine) [Florin 1996]
Subunits in Comamonas testosteroni: x * 60000, SDS-PAGE [Florin 1996]; x * 58100, calculation from nucleotide sequence [Florin 1996]
Molecular weight in Comamonas testosteroni: 58100 Da (x * 58100, calculation from nucleotide sequence) [Florin 1996]; 60000 Da (x * 60000, SDS-PAGE) [Florin 1996]
pH optimum in Comamonas testosteroni: 9.5 [Levy 1959]; 8-9 (reaction with 1-androstene-3,17-dione and N,N,N,N-tetramethyl-1,4-phenylenediamine) [Florin 1996]
pH range in Comamonas testosteroni: 7-9 (pH 7.0: about 40% of maximal activity, pH 8.0-9.0: maximal activity, reaction with Delta1-androstene-3,17-dione and N,N,N,N-tetramethyl-1,4-phenylenediamine) [Florin 1996]
Temperature optimum in Comamonas testosteroni: 40 °C (reaction with 1-androstene-3,17-dione and N,N,N,N-tetramethyl-1,4-phenylenediamine) [Florin 1996]
Temperature range in Comamonas testosteroni: 25-50 °C (25°C: about 50% of maximal activity, 50°C: about 20% of maximal activity, reaction with N,N,N,N-tetramethyl-1,4-phenylenediamine) [Florin 1996]
Cloning in Comamonas testosteroni: expression in Escherichia coli JM109 carrying pXE25, activity is maximal 18times higher than the activity expressed by induced cells of Comamonas testosteroni. Overexpression in Pseudomonas putida KT2440 using pMMB208 as expression vector, activity is maximaly 264times higher than the activity expressed by induced cells of Comamonas testosteroni [Florin 1996]

Protein in Mus musculus: studied in [Luu-The 2005, Agis-Balboa 2006]; male B6/129 mice [Seo 2009]; isozymes SRD5alpha1, SRD5alpha2, and SRD5alpha3 [Langlois 2010]
Natural substrates and products in Mus musculus: progesterone + reduced acceptor -> 5alpha-pregnan-3,20-dione + acceptor [Luu-The 2005]; testosterone + reduced acceptor -> 5alpha-dihydrotestosterone + acceptor [Luu-The 2005]
Inhibitors (-) in Mus musculus: dutasteride [Langlois 2010]; finasteride [Langlois 2010]; 4-aza-3-oxo-1-ene compounds are the major class of synthetic SRD5alpha inhibitors, they require a structure similar to 3-oxo-4-ene with a secondary 17beta-substituent to successfully bind to the SRD5alpha-NADPH or SRD5alpha-NADP+ complexes [Langlois 2010]
Function in Mus musculus: sterol regulatory element binding proteins, SREBPs, regulate expression of Srd5a2 [Seo 2009]; physiological function (Srd5a2 catalyzes the irreversible conversion of testosterone to 5alpha-dihydrotestosterone in the male reproductive tract and is highly expressed in androgensensitive tissues such as the prostate and skin) [Seo 2009]
Expression in Mus musculus: up-regulated (Srd5a2 is induced in livers and prostate from mice fed a chow diet supplemented with lovastatin plus ezitimibe, which increases the activity of nuclear SREBP-2, induction of Srd5a2 through SREBP-2, SREBP-2 binds to the promoter for Srd5a2) [Seo 2009]
Localisation in Mus musculus: nucleus [Seo 2009]
Source tissue in Mus musculus: adrenal gland (abnormally high expression of isoform 2 enzyme in male and female) [Luu-The 2005]; prostate gland (type 2 5alpha-reductase mRNA is predominantly expressed in the prostate gland) [Luu-The 2005]; uterus (type 1 5alpha-reductase is predominantly expressed in the uterus) [Luu-The 2005]; brain (enzyme isoform I and 3alpha-hydroxysteroid dehydrogenase colocalize in hippocampal and olfactory bulb glutamatergic principal neurons and in some output neurons of amygdala and thalamus. Neither enzyme is expressed in S100beta- or glial fibrillary acidic protein-positive glial cells. Both enzymes are significantly expressed in principal GABAergic output neurons) [Agis-Balboa 2006]; liver [Seo 2009]; prostate (high expression level of Srd5a2) [Seo 2009]; skin (high expression level of Srd5a2) [Seo 2009]
Cloning in Mus musculus: sterol regulatory element binding proteins, SREBPs, regulate expression of Srd5a2. 293T cells are transfected with the Srd5a2 promoter-luciferase reporter and flag-pCDNA3.1+ SREBP-2 plasmids. SREBP-2 binds to the promoter for Srd5a2 [Seo 2009]; phylogenetic analysis of SRD5alpha, overview. SRD5alpha subfamilies include, not only the well-known SRD5alpha type 1, type 2 and type 3, but also the synaptic glycoprotein (GPSN2)/trans-2,3-enoly-CoA reductase group [Langlois 2010]
Names used in Mus musculus: type 2 5alpha-reductase [Luu-The 2005]; SRD5A2 [Seo 2009]; steroid 5-alpha reductase type 2 [Seo 2009]; SRD5alpha [Langlois 2010]; steroid-5alpha-reductase [Langlois 2010]

Protein in Rhodococcus jostii: RHA1_ro05698 (Q0S4Q9) [van Oosterwijk 2012]
Substrates and products in Rhodococcus jostii: (5alpha)-androst-1-en-3,17-dione + oxidized dichlorophenolindophenol -> 1,4-androstadiene-3,17-dione + reduced dichlorophenolindophenol [van Oosterwijk 2012]
Cofactors in Rhodococcus jostii: FAD [van Oosterwijk 2012]
KM in Rhodococcus jostii: 0.01 mM for (5alpha)-androst-1-en-3,17-dione (wild-type, pH 7.4, 30°C) [van Oosterwijk 2012]; 0.066 mM for (5alpha)-androst-1-en-3,17-dione (mutant W136F, pH 7.4, 30°C) [van Oosterwijk 2012]; 0.17 mM for (5alpha)-androst-1-en-3,17-dione (mutant S468T, pH 7.4, 30°C) [van Oosterwijk 2012]
kcat in Rhodococcus jostii: 0.7 s-1 for (5alpha)-androst-1-en-3,17-dione (mutant W136F, pH 7.4, 30°C) [van Oosterwijk 2012]; 1.6 s-1 for (5alpha)-androst-1-en-3,17-dione (mutant S468T, pH 7.4, 30°C) [van Oosterwijk 2012]; 2.4 s-1 for (5alpha)-androst-1-en-3,17-dione (wild-type, pH 7.4, 30°C) [van Oosterwijk 2012]
kcat/KM in Rhodococcus jostii: 9 mM-1 s-1 for (5alpha)-androst-1-en-3,17-dione (mutant S468T, pH 7.4, 30°C) [van Oosterwijk 2012]; 70 mM-1 s-1 for (5alpha)-androst-1-en-3,17-dione (mutant W136F, pH 7.4, 30°C) [van Oosterwijk 2012]; 2400 mM-1 s-1 for (5alpha)-androst-1-en-3,17-dione (wild-type, pH 7.4, 30°C) [van Oosterwijk 2012]
Variants in Rhodococcus jostii: S468A (no residual activity) [van Oosterwijk 2012]; S468T (about 65% of wild-type catalytic efficiency) [van Oosterwijk 2012]; W136A (no residual activity) [van Oosterwijk 2012]; W136F (about 40% of wild-type catalytic efficiency) [van Oosterwijk 2012]; Y319F (no residual activity) [van Oosterwijk 2012]; Y466A (no residual activity) [van Oosterwijk 2012]; Y466F (no residual activity) [van Oosterwijk 2012]
Crystal structure in Rhodococcus jostii: to 1.6 A resolution, structure reveals three conserved residues, Y319, Y466, and S468 in a pocket near the isoalloxazine ring system of the FAD co-factor. Crystal structure with bound product 4-androstene-3,17-dione shows that residue S468 is in a position in which it can serve as the base abstracting the 4beta-proton from the C4 atom of the substrate. S468 is assisted by Y319, which possibly is involved in shuttling the proton to the solvent. Y466 is at hydrogen bonding distance to the C3 oxygen atom of the substrate and can stabilize the keto-enol intermediate occurring during the reaction. The FAD N5 atom is in a position to be able to abstract the 5alpha-hydrogen of the substrate as a hydride ion [van Oosterwijk 2012]

Protein in Mesocricetus auratus: Srd5a1 (C7T2J7), Srd5a2 (C7T2J8) (Srd5a1 (C7T2J7): Srd5a1; Srd5a2 (C7T2J8): Srd5a2) [Ramos 2010]
Natural substrates and products in Mesocricetus auratus: dihydrotestosterone + NADP+ <=> testosterone + NADPH + H+ (the isoenzyme efficiently catalyzes the in vitro transformation of testosterone into dihydrotestosterone) [Ramos 2010]
Substrates and products in Mesocricetus auratus: dihydrotestosterone + NADP+ <=> testosterone + NADPH + H+ [Ramos 2010]
Cofactors in Mesocricetus auratus: NADP+ [Ramos 2010]; NADPH [Ramos 2010]
KM in Mesocricetus auratus: 0.0019 mM for testosterone (Srd5a2, pH not specified in the publication, temperature not specified in the publication) [Ramos 2010]
Function in Mesocricetus auratus: physiological function (the isozyme may play a relevant role in modulating androgen signaling in Hardarian glands) [Ramos 2010]
Expression in Mesocricetus auratus: up-regulated (17beta-estradiol administered to spayed females induces the up-regulation of Srd5a2 mRNA levels) [Ramos 2010]
Source tissue in Mesocricetus auratus: epididymis (Srd5a2) [Ramos 2010]; harderian gland (both Srd5a1 and Srd5a2 are expressed without clear differences between males and females) [Ramos 2010]; liver (Srd5a1) [Ramos 2010]
pH optimum in Mesocricetus auratus: 5.5 (recombinant Srd5a2) [Ramos 2010]; 6.5-8 (recombinant Srd5a1) [Ramos 2010]
Cloning in Mesocricetus auratus: Srd5a1 DNA and amino acid sequence determination and analysis, expression of Srd5a2 in HEK-293 cells, real-time quantitative RT-PCR expression analysis with higher mRNA levels for Srd5a1 than for Srd5a2 [Ramos 2010]; Srd5a2 DNA and amino acid sequence determination and analysis, expression of Srd5a2 in HEK-293 cells, real-time quantitative RT-PCR expression analysis with higher mRNA levels for Srd5a1 than for Srd5a2 [Ramos 2010]
Names used in Mesocricetus auratus: SRD5A1 [Ramos 2010]; SRD5A2 [Ramos 2010]; steroid 5alpha-reductase type 1 [Ramos 2010]; steroid 5alpha-reductase type 2 [Ramos 2010]

Protein in Canis lupus familiaris: isozymes SRD5alpha1, SRD5alpha2, and SRD5alpha3 [Langlois 2010]
Inhibitors (-) in Canis lupus familiaris: dutasteride [Langlois 2010]; finasteride (SRD5alpha2 is more sensitive to finasteride than SRD5alpha1) [Langlois 2010]; 4-aza-3-oxo-1-ene compounds are the major class of synthetic SRD5alpha inhibitors, they require a structure similar to 3-oxo-4-ene with a secondary 17beta-substituent to successfully bind to the SRD5alpha-NADPH or SRD5alpha-NADP+ complexes [Langlois 2010]
Function in Canis lupus familiaris: evolution (steroid-5alpha-reductases, SRD5alpha, and steroid-5beta-reductase, SRD5beta, represent a convergence in evolution. Phylogenetic analysis of SRD5alpha reveals that SRD5alpha subfamilies include, not only the well-known SRD5alpha type 1, type 2 and type 3, but also the synaptic glycoprotein (GPSN2)/trans-2,3-enoly-CoA reductase group, overview. An eukaryotic ancestor likely underwent duplication events to generate these three subfamilies (type 1/2, type 3 and GPSN2 ancestors), both SRD5alpha type 1/2 and GPSN2 subfamilies may have evolved by ancient duplication events at the early stage of vertebrate and chordate evolution) [Langlois 2010]; metabolism (in vertebrates, SRD5alpha and SRD5beta are involved in C-19 and C-21 steroid biosynthesis, bile acid biosynthesis and erythropoiesis) [Langlois 2010]; comparison of evolution, tissue distribution, enzyme characteristics and biological functions of SRD5alpha and SRD5beta, overview [Langlois 2010]
Cloning in Canis lupus familiaris: phylogenetic analysis of SRD5alpha, overview. SRD5alpha subfamilies include, not only the well-known SRD5alpha type 1, type 2 and type 3, but also the synaptic glycoprotein (GPSN2)/trans-2,3-enoly-CoA reductase group. SRD5alpha1 is located on chromosome 5p15 whereas SRD5alpha2 is located on 2p22, and SRD5alpha3 is located at 4q12 [Langlois 2010]
Names used in Canis lupus familiaris: SRD5alpha (SRD5alpha enzymes form the oxidoreductase superfamily) [Langlois 2010]; steroid-5alpha-reductase [Langlois 2010]

Protein in Anolis carolinensis: studied in [Cohen 2010]
Natural substrates and products in Anolis carolinensis: 5alpha-dihydrotestosterone + NADP+ <=> testosterone + NADPH + H+ (5alpha-reductase converts testosterone to 5alpha-dihydrotestosterone) [Cohen 2010]; 5alpha-pregn-3,20-dione + NADP+ <=> progesterone + NADPH + H+ (5alpha-reductase also can act on progesterone, which is metabolized to an intermediate product that is then converted to allopregnanolone) [Cohen 2010]
Substrates and products in Anolis carolinensis: 5alpha-dihydrotestosterone + NADP+ <=> testosterone + NADPH + H+ [Cohen 2010]; 5alpha-pregn-3,20-dione + NADP+ <=> progesterone + NADPH + H+ [Cohen 2010]
Activators (+) in Anolis carolinensis: testosterone (5alpha-reductase activity in males is increased by testosterone regardless of breeding season, thus, testosterone appears to regulate its own metabolism in male, but not female, anoles) [Cohen 2010]
Function in Anolis carolinensis: physiological function (the type I enzyme is important for catabolism of excess steroids, while the type II enzyme has some role in male sexual behavior, whereas no evidence exists for it influencing female receptivity in this species. But 5alpha-reductase may play a role in regulating the effects of progesterone on female reproductive behavior. Females may have lower levels of type II than males) [Cohen 2010]
Source tissue in Anolis carolinensis: brain (enzyme activity in both sexes) [Cohen 2010]
Names used in Anolis carolinensis: 5alpha-reductase [Cohen 2010]

Protein in Xenopus tropicalis: isozymes SRD5alpha1, SRD5alpha2, and SRD5alpha3 [Langlois 2010]
Inhibitors (-) in Xenopus tropicalis: dutasteride [Langlois 2010]; finasteride [Langlois 2010]; 4-aza-3-oxo-1-ene compounds are the major class of synthetic SRD5alpha inhibitors, they require a structure similar to 3-oxo-4-ene with a secondary 17beta-substituent to successfully bind to the SRD5alpha-NADPH or SRD5alpha-NADP+ complexes [Langlois 2010]
Source tissue in Xenopus tropicalis: embryo (SRD5alpha3 occurs in whole embryo and larvae bodies) [Langlois 2010]; larva (SRD5alpha3 occurs in whole embryo and larvae bodies) [Langlois 2010]
Cloning in Xenopus tropicalis: phylogenetic analysis of SRD5alpha, overview. SRD5alpha subfamilies include, not only the well-known SRD5alpha type 1, type 2 and type 3, but also the synaptic glycoprotein (GPSN2)/trans-2,3-enoly-CoA reductase group [Langlois 2010]
Names used in Xenopus tropicalis: SRD5alpha [Langlois 2010]; steroid-5alpha-reductase [Langlois 2010]

Protein in Danio rerio / Gallus gallus: isozymes SRD5alpha1, SRD5alpha2, and SRD5alpha3 [Langlois 2010]
Inhibitors (-) in Danio rerio / Gallus gallus: dutasteride [Langlois 2010]; finasteride [Langlois 2010]; 4-aza-3-oxo-1-ene compounds are the major class of synthetic SRD5alpha inhibitors, they require a structure similar to 3-oxo-4-ene with a secondary 17beta-substituent to successfully bind to the SRD5alpha-NADPH or SRD5alpha-NADP+ complexes [Langlois 2010]
Cloning in Danio rerio / Gallus gallus: phylogenetic analysis of SRD5alpha, overview. SRD5alpha subfamilies include, not only the well-known SRD5alpha type 1, type 2 and type 3, but also the synaptic glycoprotein (GPSN2)/trans-2,3-enoly-CoA reductase group [Langlois 2010]
Names used in Danio rerio / Gallus gallus: SRD5alpha [Langlois 2010]; steroid-5alpha-reductase [Langlois 2010]

Substrates and products in Rattus norvegicus Wistar: testosterone + NADPH + H+ -> 5alpha-dihydrotestosterone + NADP+ [Tóth 1996]

References:
[Levy 1959] Levy, H.R.; Talalay, P. Bacterial oxidation of steroids. II. Studies on the enzymatic mechanism of ring A dehydrogenation (1959), J. Biol. Chem., 234, 2014-2021.
[Farkash 1988] Farkash, Y.; Soreq, H.; Orly, J. Biosynthesis of catalytically active rat testosterone 5alpha-reductase in microinjected Xenopus oocytes: evidence for tissue-specific differences in translatable mRNA (1988), Proc. Natl. Acad. Sci. USA, 85, 5824-5828.
[Florin 1996] Florin, C.; Koehler, T.; Grandguillot, M.; Plesiat, P. Comamonas testosteroni 3-ketosteroid-DELTA4(5alpha)-dehydrogenase (1996), J. Bacteriol., 178, 3322-3330.
[Torres 2004a] Torres, J.M.; Ortega, E. Precise quantitation of steroid 5alpha-reductase type 1 mRNA levels by RT-PCR in female rat liver (2004), Endocr. Res., 30, 149-157.
[Torres 2003] Torres, J.M.; Ortega, E. Differential regulation of steroid 5alpha-reductase isozymes expression by androgens in the adult rat brain (2003), FASEB J., 17, 1428-1433.
[Torres 2004b] Torres, J.M.; Ortega, E. Quantitation of mRNA levels of steroid 5alpha-reductase isozymes: a novel method that combines quantitative RT-PCR and capillary electrophoresis (2004), Int. J. Biochem. Cell Biol., 36, 78-88.
[Luu-The 2005] Luu-The, V.; Pelletier, G.; Labrie, F. Quantitative appreciation of steroidogenic gene expression in mouse tissues: new roles for type 2 5alpha-reductase, 20alpha-hydroxysteroid dehydrogenase and estrogen sulfotransferase (2005), J. Steroid Biochem. Mol. Biol., 93, 269-276.
[Salem 2006] Salem, O.I.; Frotscher, M.; Scherer, C.; Neugebauer, A.; Biemel, K.; Streiber, M.; Maas, R.; Hartmann, R.W. Novel 5alpha-reductase inhibitors: synthesis, structure-activity studies, and pharmacokinetic profile of phenoxybenzoylphenyl acetic acids (2006), J. Med. Chem., 49, 748-759.
[Robaire 2006] Robaire, B.; Henderson, N.A. Actions of 5alpha-reductase inhibitors on the epididymis (2006), Mol. Cell. Endocrinol., 250, 190-195.
[Agis-Balboa 2006] Agis-Balboa, R.C.; Pinna, G.; Zhubi, A.; Maloku, E.; Veldic, M.; Costa, E.; Guidotti, A. Characterization of brain neurons that express enzymes mediating neurosteroid biosynthesis (2006), Proc. Natl. Acad. Sci. USA, 103, 14602-14607.
[Szécsi 2010] Szécsi, M.; Ondré, D.; Tóth, I.; Magony, S.; Wölfling, J.; Schneider, G.; Julesz, J. Determination of rat 5alpha-reductase type 1 isozyme activity and its inhibition by novel steroidal oxazolines (2010), Acta Biol. Hung., 61, 274-281.
[Li 2009] Li, Y.H.; Yang, Y.F.; Li, K.; Jin, L.L.; Yang, N.Y.; Kong, D.Y. 5 alpha-reductase and aromatase inhibitory constituents from Brassica rapa L. pollen (2009), Chem. Pharm. Bull., 57, 401-404.
[Seo 2009] Seo, Y.-K.; Zhu, B.; Jeon, T.-I.; Osborne, T.F. Regulation of steroid 5-alpha reductase type 2 (Srd5a2) by sterol regulatory element binding proteins and statin (2009), Exp. Cell Res., 315, 3133-3139.
[Cohen 2010] Cohen, R.E.; Wade, J. Testosterone selectively affects aromatase and 5alpha-reductase activities in the green anole lizard brain (2010), Gen. Comp. Endocrinol., 166, 128-133.
[Ramos 2010] Ramos, L.; Chavez, B.; Vilchis, F. Cloning and differential expression of steroid 5alpha-reductase type 1 (Srd5a1) and type 2 (Srd5a2) from the Harderian glands of hamsters (2010), Gen. Comp. Endocrinol., 166, 388-395.
[Langlois 2010] Langlois, V.S.; Zhang; D.; Cooke, G.M.; Trudeau, V.L. Evolution of steroid-5alpha-reductases and comparison of their function with 5beta-reductase (2010), Gen. Comp. Endocrinol., 166, 489-497.
[Tóth 1996] Tóth, I.; Szécsi, M.; Julesz, J.; Faredin, I.; Behnke, B. In vitro inhibition of testicular delta 5-3 beta-hydroxysteroid dehydrogenase and prostatic 5 alpha-reductase activities in rats and humans by strogen forte extract (1996), Int. Urol. Nephrol., 28, 337-348.
[Aggarwal 2010a] Aggarwal, S.; Thareja, S.; Verma, A.; Bhardwaj, T.R.; Kumar, M. An overview on 5alpha-reductase inhibitors (2010), Steroids, 75, 109-153.
[van Oosterwijk 2012] van Oosterwijk, N.; Knol, J.; Dijkhuizen, L.; van der Geize, R.; Dijkstra, B.W. Structure and catalytic mechanism of 3-ketosteroid-DELTA4-(5alpha)-dehydrogenase from Rhodococcus jostii RHA1 genome (2012), J. Biol. Chem., 287, 30975-30983.
[Kim 2014] Kim, J.; Lee, J.; Yoon, H.; Kim, Y.; Jun, W.; Hwang, K.; Cha, M.; Lee, Y. Inhibitory effect of curcuma longa L. extracts on 5-alpha reductase II activity (2014), J. Korean Soc. Food Sci. Nutr., 43, 318-322.